Source: MetaCyc pathway diagram

Processes:
1. NAD+ + H2O + (S)-lactaldehyde => 2 H+ + NADH + (S)-lactate
   catalysed by: NAD(P)+ L-lactaldehyde dehydrogenase; Caur_2283; YulA; AldA (needs or is activated by a sulfhydryl group) (inhibited by Cu2+, NADH, (S)-lactaldehyde, iodoacetate); L-lactaldehyde dehydrogenase; lactaldehyde dehydrogenase (inhibited by iodoacetamide, N-ethylmaleimide); NAD+-dependent L-lactaldehyde dehydrogenase
2. an electron-transfer quinone [plasma membrane] + (S)-lactate => pyruvate + an electron-transfer quinol [plasma membrane]
   catalysed by: LldD [plasma membrane] (needs or is activated by FMN [plasma membrane], a phospholipid [plasma membrane]) (inhibited by 2-hydroxy-3-butynoate [plasma membrane])

The pathway described above is: L-lactaldehyde degradation (aerobic)

Identifier: PWY0-1317
